ginsenoside Rh4
Mus musculus, Comparative Toxicogenomics Database, MeSH C101280

Interactions in context:
- [Xiao-Ke-An results in increased abundance of ginsenoside Rh4] which results in decreased activity of DPP4 protein (PMID 32535096)
- ginsenoside Rh4 inhibits the reaction [[Dietary Fats co-treated with Streptozocin] results in decreased expression of GCK mRNA] (PMID 33359794)
- ginsenoside Rh4 inhibits the reaction [[Dietary Fats co-treated with Streptozocin] results in decreased expression of GCLC mRNA] (PMID 33359794)
- ginsenoside Rh4 inhibits the reaction [[Dietary Fats co-treated with Streptozocin] results in decreased expression of GPX1 mRNA] (PMID 33359794)
- ginsenoside Rh4 inhibits the reaction [[Dietary Fats co-treated with Streptozocin] results in decreased expression of GPX4 mRNA] (PMID 33359794)
- ginsenoside Rh4 inhibits the reaction [[Dietary Fats co-treated with Streptozocin] results in decreased expression of HMOX1 mRNA] (PMID 33359794)
- ginsenoside Rh4 inhibits the reaction [[Dietary Fats co-treated with Streptozocin] results in increased expression of IGF1 mRNA] (PMID 33359794)
- ginsenoside Rh4 inhibits the reaction [[Dietary Fats co-treated with Streptozocin] results in decreased expression of INS1 mRNA] (PMID 33359794)
- ginsenoside Rh4 inhibits the reaction [[Dietary Fats co-treated with Streptozocin] results in decreased expression of INS1 protein] (PMID 33359794)
- ginsenoside Rh4 inhibits the reaction [[Dietary Fats co-treated with Streptozocin] results in decreased expression of INSRR mRNA] (PMID 33359794)
- ginsenoside Rh4 inhibits the reaction [[Dietary Fats co-treated with Streptozocin] results in decreased expression of IRS1 mRNA] (PMID 33359794)
- ginsenoside Rh4 affects the reaction [[Dietary Fats co-treated with Streptozocin] results in increased expression of KCNAB3 mRNA] (PMID 33359794)
- ginsenoside Rh4 inhibits the reaction [[Dietary Fats co-treated with Streptozocin] results in increased expression of KCNH1 mRNA] (PMID 33359794)
- ginsenoside Rh4 inhibits the reaction [[Dietary Fats co-treated with Streptozocin] results in decreased expression of LDLR mRNA] (PMID 33359794)
- ginsenoside Rh4 inhibits the reaction [[Dietary Fats co-treated with Streptozocin] results in decreased expression of MAFA mRNA] (PMID 33359794)
- ginsenoside Rh4 inhibits the reaction [[Dietary Fats co-treated with Streptozocin] results in decreased expression of NFE2L2 mRNA] (PMID 33359794)
- ginsenoside Rh4 inhibits the reaction [[Dietary Fats co-treated with Streptozocin] results in decreased expression of NFE2L2 protein] (PMID 33359794)
- ginsenoside Rh4 inhibits the reaction [[Dietary Fats co-treated with Streptozocin] results in decreased expression of PDX1 mRNA] (PMID 33359794)
- ginsenoside Rh4 inhibits the reaction [[Dietary Fats co-treated with Streptozocin] results in decreased expression of PDX1 protein] (PMID 33359794)
- ginsenoside Rh4 inhibits the reaction [[Dietary Fats co-treated with Streptozocin] results in decreased expression of PPARG mRNA] (PMID 33359794)
- ginsenoside Rh4 inhibits the reaction [[Dietary Fats co-treated with Streptozocin] results in decreased expression of PRDX4 mRNA] (PMID 33359794)
- ginsenoside Rh4 inhibits the reaction [[Dietary Fats co-treated with Streptozocin] results in decreased expression of SLC2A2 mRNA] (PMID 33359794)
- ginsenoside Rh4 inhibits the reaction [[Dietary Fats co-treated with Streptozocin] results in decreased expression of SOD1 mRNA] (PMID 33359794)
- ginsenoside Rh4 inhibits the reaction [[Dietary Fats co-treated with Streptozocin] results in decreased expression of SOD2 mRNA] (PMID 33359794)
- ginsenoside Rh4 inhibits the reaction [[Dietary Fats co-treated with Streptozocin] results in decreased expression of SREBF1 mRNA] (PMID 33359794)

Effects on cell and tissue processes:
- ginsenoside Rh4 inhibits the reaction [[[Dietary Fats co-treated with Streptozocin] affects cholesterol metabolic process] which results in decreased abundance of Cholesterol, HDL], in Serum (PMID 33359794)
- ginsenoside Rh4 inhibits the reaction [[[Dietary Fats co-treated with Streptozocin] affects cholesterol metabolic process] which results in increased abundance of Cholesterol], in Serum (PMID 33359794)
- ginsenoside Rh4 inhibits the reaction [[[Dietary Fats co-treated with Streptozocin] affects cholesterol metabolic process] which results in increased abundance of Cholesterol, LDL], in Serum (PMID 33359794)
- [ginsenoside Rh4 results in decreased fat cell differentiation] which results in decreased lipid droplet formation, in 3T3-L1 Cells (PMID 32535096)
- [ginsenoside Rh4 affects glycolipid metabolic process] which results in decreased abundance of Cholesterol, in 3T3-L1 Cells (PMID 32535096)
- [ginsenoside Rh4 affects glycolipid metabolic process] which results in decreased abundance of Triglycerides, in 3T3-L1 Cells (PMID 32535096)
- ginsenoside Rh4 inhibits the reaction [[[Dietary Fats co-treated with Streptozocin] affects triglyceride metabolic process] which results in increased abundance of Triglycerides], in Serum (PMID 33359794)
